Organism: Campylobacter jejuni subsp. jejuni serotype O:2 (strain ATCC 700819 / NCTC 11168)

Sub-pathway: dUMP from dCTP (dUTP route)
Step 1 of 2: dCTP deaminase, gene dcd (Cj1292), UniProt Q9PN07, EC 3.5.4.13
  dCTP + H2O + H(+) = dUTP + NH4(+) [RHEA:22680]
  Evidence for the pathway: by sequence model

Pathway: dUMP biosynthesis (pyrimidine metabolism) in Campylobacter jejuni subsp. jejuni serotype O:2 (strain ATCC 700819 / NCTC 11168).
